MNXR203711: reaction in the MetaNetX namespace

Reaction: GMP + H(+) + AMP = 5'-pGpA(2'-5') + H2O
Mass and charge balanced.

The same reaction in each source database:
- Rhea 83431: 5'-O-phosphonoguanyl-(2'->5')-adenosine + H2O = GMP + AMP + H(+)
